# 7-cyano-7-deazaguanine reductase
KEGG ortholog K09457
Symbol: queF
EC: 1.7.1.13

## Reactions catalysed
7-Aminomethyl-7-carbaguanine + 2 NADP+ <=> 7-Cyano-7-carbaguanine + 2 NADPH + 2 H+ (R07605)

## Pathways
Folate biosynthesis (map00790)
Metabolic pathways (map01100)

## Modules
PreQ1 biosynthesis, GTP => 7-Aminomethyl-7-deazaguanine (M00988)

## Functional classification
KEGG Orthology (KO) > Brite Hierarchies > Protein families: genetic information processing > Transfer RNA biogenesis
Enzymes > 1. Oxidoreductases > 1.7  Acting on other nitrogenous compounds as donors > 1.7.1  With NAD+ or NADP+ as acceptor > 1.7.1.13  preQ1 synthase
Transfer RNA biogenesis > Prokaryotic type > tRNA modification factors > Other tRNA modification factors

## Genes in model organisms
Bacillus subtilis subsp. subtilis 168: ykvM
Synechocystis sp. PCC 6803: slr0711

## Cross-references
COG: COG0780
GO: 0033739

## References
Van Lanen SG et al. From cyclohydrolase to oxidoreductase: discovery of nitrile reductase activity in a common fold. Proc Natl Acad Sci U S A 102:4264-9 (2005) doi:10.1073/pnas.0408056102
McCarty RM et al. The deazapurine biosynthetic pathway revealed: in vitro enzymatic synthesis of PreQ(0) from guanosine 5'-triphosphate in four steps. Biochemistry 48:3847-52 (2009) doi:10.1021/bi900400e
